Transport base in Plasmodium falciparum
Subsystem of Plata2010_P_falciparum_iTH366 (BioModels MODEL1007060000), a genome-scale metabolic model of Plasmodium falciparum. It holds 20 reactions and 5 genes.

1. Adenine transport via diffusion (ADEt)
   Adenine_C5H5N5 [extraorganism] <-> Adenine_C5H5N5 [cytosol]
   Genes: (PFA0160c) or (MAL8P1_32) or (PF13_0252) or (PF14_0662) or (PF13_0352)

2. Adenosine facilated transport in cytosol (ADNt)
   Adenosine_C10H13N5O4 [extraorganism] <-> Adenosine_C10H13N5O4 [cytosol]
   Genes: (PFA0160c) or (MAL8P1_32) or (PF13_0252) or (PF14_0662)

3. CAMP transport (ATP-dependent) (CAMPt)
   ATP_C10H12N5O13P3 [cytosol] + cAMP_C10H11N5O6P [cytosol] + H2O_H2O [cytosol] -> ADP_C10H12N5O10P2 [cytosol] + cAMP_C10H11N5O6P [extraorganism] + H_H [cytosol] + Phosphate_HO4P [cytosol]
   Genes: (PFA0160c) or (MAL8P1_32) or (PF13_0252) or (PF14_0662)

4. CGMP transport (ATP-dependent) (CGMPt)
   3 5 Cyclic GMP [cytosol] + ATP_C10H12N5O13P3 [cytosol] + H2O_H2O [cytosol] -> 3 5 Cyclic GMP [extraorganism] + ADP_C10H12N5O10P2 [cytosol] + H_H [cytosol] + Phosphate_HO4P [cytosol]
   Genes: (PFA0160c) or (MAL8P1_32) or (PF13_0252) or (PF14_0662)

5. Cytidine facilated transport in cytosol (CYTDt)
   Cytidine_C9H13N3O5 [extraorganism] <-> Cytidine_C9H13N3O5 [cytosol]
   Genes: (PFA0160c) or (MAL8P1_32) or (PF13_0252) or (PF14_0662)

6. Deoxyadenosine transport via diffusion (DADNt4)
   Deoxyadenosine_C10H13N5O3 [extraorganism] <-> Deoxyadenosine_C10H13N5O3 [cytosol]
   Genes: (PFA0160c) or (MAL8P1_32) or (PF13_0252) or (PF14_0662)

7. Deoxycytidine transport via diffusion (DCYTt)
   Deoxycytidine_C9H13N3O4 [extraorganism] <-> Deoxycytidine_C9H13N3O4 [cytosol]
   Genes: (PFA0160c) or (MAL8P1_32) or (PF13_0252) or (PF14_0662)

8. Deoyguanosine transport via diffusion (DGSNt)
   Deoxyguanosine_C10H13N5O4 [extraorganism] <-> Deoxyguanosine_C10H13N5O4 [cytosol]
   Genes: (PFA0160c) or (MAL8P1_32) or (PF13_0252) or (PF14_0662)

9. Deoxyinosine transport via diffusion (DINt)
   Deoxyinosine_C10H12N4O4 [extraorganism] <-> Deoxyinosine_C10H12N4O4 [cytosol]
   Genes: (PFA0160c) or (MAL8P1_32) or (PF13_0252) or (PF14_0662)

10. DTTP reversible uniport (DTTPt)
   dTTP_C10H13N2O14P3 [extraorganism] <-> dTTP_C10H13N2O14P3 [cytosol]
   Genes: (PFA0160c) or (MAL8P1_32) or (PF13_0252) or (PF14_0662)

11. Deoxyuridine transport via diffusion (DURIt)
   Deoxyuridine_C9H12N2O5 [extraorganism] <-> Deoxyuridine_C9H12N2O5 [cytosol]
   Genes: (PFA0160c) or (MAL8P1_32) or (PF13_0252) or (PF14_0662)

12. Guanosine facilated transport in cytosol (GSNt)
   Guanosine_C10H13N5O5 [extraorganism] <-> Guanosine_C10H13N5O5 [cytosol]
   Genes: (PFA0160c) or (MAL8P1_32) or (PF13_0252) or (PF14_0662)

13. Guanine transport (GUAt)
   Guanine_C5H5N5O [extraorganism] <-> Guanine_C5H5N5O [cytosol]
   Genes: (PFA0160c) or (MAL8P1_32) or (PF13_0252) or (PF14_0662)

14. Hypoxanthine transport (HYXNt)
   Hypoxanthine_C5H4N4O [extraorganism] <-> Hypoxanthine_C5H4N4O [cytosol]
   Genes: (PFA0160c) or (MAL8P1_32) or (PF13_0252) or (PF14_0662)

15. Inosine transport (diffusion) (INSt)
   Inosine_C10H12N4O5 [extraorganism] <-> Inosine_C10H12N4O5 [cytosol]
   Genes: (PFA0160c) or (MAL8P1_32) or (PF13_0252) or (PF14_0662)

16. PAP reversible uniport (PAPt)
   Adenosine 3 5 bisphosphate [extraorganism] <-> Adenosine 3 5 bisphosphate [cytosol]
   Genes: (PFA0160c) or (MAL8P1_32) or (PF13_0252) or (PF14_0662)

17. Thymd transport (THYMDt1)
   Thymidine_C10H14N2O5 [extraorganism] -> Thymidine_C10H14N2O5 [cytosol]
   Genes: (PFA0160c) or (MAL8P1_32) or (PF13_0252) or (PF14_0662)

18. Uracil transport via facilated diffusion (URAt)
   Uracil_C4H4N2O2 [extraorganism] <-> Uracil_C4H4N2O2 [cytosol]
   Genes: (PFA0160c) or (MAL8P1_32) or (PF13_0252) or (PF14_0662)

19. Uridine facilated transport in cytosol (URIt)
   Uridine_C9H12N2O6 [extraorganism] <-> Uridine_C9H12N2O6 [cytosol]
   Genes: (PFA0160c) or (MAL8P1_32) or (PF13_0252) or (PF14_0662)

20. Xanthine reversible transport (XANt)
   Xanthine_C5H4N4O2 [extraorganism] <-> Xanthine_C5H4N4O2 [cytosol]
   Genes: (PFA0160c) or (MAL8P1_32) or (PF13_0252) or (PF14_0662)

Genes: PFA0160c, MAL8P1_32, PF13_0252, PF14_0662, PF13_0352